Ortholog: MerR family transcriptional regulator, thiopeptide resistance regulator
KEGG ortholog K21744
Symbol: tipA

## Functional classification
- KEGG Orthology (KO) > Brite Hierarchies > Protein families: genetic information processing > Transcription factors
- Transcription factors > Prokaryotic type > Helix-turn-helix > MerR family

## Cross-references
- COG: COG0789

## References
- Chiu ML et al. Broad spectrum thiopeptide recognition specificity of the Streptomyces lividans TipAL protein and its role in regulating gene expression. J Biol Chem 274:20578-86 (1999) doi:10.1074/jbc.274.29.20578
- Holmes DJ et al. Autogenous transcriptional activation of a thiostrepton-induced gene in Streptomyces lividans. EMBO J 12:3183-91 (1993) PMID:7688297
